Oaz2 (MGI:MGI:109492)
Organism: Mus musculus
Type: Gene Ontology causal activity model

Annotated activities:
- Oaz2 acts causally upstream of or within polyamine metabolic process [PMID 9782076]
- Oaz2 has ornithine decarboxylase inhibitor activity [PMID 16916800]
- Oaz2 has protein binding; input Azin2 [PMID 16916800]